C1x-C1y:*-O1a:C1x+C8y-C1x+C8y
KEGG reaction class RC00277 (atom-type changes at the reaction centre, the different atoms and the matched atoms)

[Substrate-product pairs]
Estradiol-17beta / 6beta-Hydroxy-17beta-estradiol
Indanone / 3-Hydroxy-1-indanone
Aflatoxin B1 / Aflatoxin Q1

[Reactions]
Estradiol-17beta + Reduced acceptor + Oxygen <=> 6beta-Hydroxy-17beta-estradiol + Acceptor + H2O (R03086)
2 Indanone + Oxygen + 2 NADH + 2 H+ <=> 2 3-Hydroxy-1-indanone + 2 NAD+ (R05431)
2 Indanone + Oxygen + 2 NADPH + 2 H+ <=> 2 3-Hydroxy-1-indanone + 2 NADP+ (R05433)
Aflatoxin B1 + Oxygen + NADPH + H+ <=> Aflatoxin Q1 + H2O + NADP+ (R09404)

[Pathways]
Steroid hormone biosynthesis (rn00140)
Polycyclic aromatic hydrocarbon degradation (rn00624)
Metabolism of xenobiotics by cytochrome P450 (rn00980)
Microbial metabolism in diverse environments (rn01120)

[Orthologs]
cytochrome P450 family 3 subfamily A4 [EC:1.14.13.32 1.14.14.55 1.14.14.56 1.14.14.57 1.14.14.73 1.14.14.-] (K17689)
cytochrome P450 family 3 subfamily A5 [EC:1.14.14.1] (K17690)
